SLC9A3R1-ACTN4 complex
Homo sapiens, CORUM

The NHERF1/a-actinin-4 interaction increased a-actinin-4 ubiquitination and decreased its expression levels, resulting in actin cytoskeleton disassembly.

Synonyms: NHERF1-Alpha-actinin-4 complex
Functions: actin cytoskeleton organization
Disease: The results indicate that NHERF1 may regulate tumor cell invasion and metastasis through modulation of a-actinin-4 protein expression levels.
Cell line: HeLa cells
Purification: coimmunoprecipitation; pull down
Reference: PMID 26432781

Subunits (2):
- ACTN4 (actinin alpha 4): Alpha-actinin-4
- NHERF1 (NHERF family PDZ scaffold protein 1): Na(+)/H(+) exchange regulatory cofactor NHE-RF1
